methidathion
organism not stated, Comparative Toxicogenomics Database, MeSH C005828

Methidathion results in decreased activity of protein:
- ACHE (PMID 21251949)
